Pathway figure: Schematic representation of the proposed Npc1 gene-diet metabolic pathway that promotes weight gain
Paper: The Niemann-Pick C1 gene interacts with a high-fat diet to promote weight gain through differential regulation of central energy metabolism pathways. Joseph J. Castillo, et al. Am J Physiol Endocrinol Metab. 2017 Aug 1;313(2):E183-E194. PMC5582887, F8
Candidate Homo sapiens genes, from OCR of the figure and alias matching: NPC1, NPCA1, PPARGC1A, NR1H2, NR1H3, RXRA, RXRB, RXRG, SREBF1, PPARA

Caption: Schematic representation of the proposed Npc1 gene-diet metabolic pathway that promotes weight gain. A: dietary saturated fatty acids have been reported to increase expression of the Pgc1a and Pgc1b genes and the amounts of encoded PGC-1α and PGC1-β proteins. B: the PGC-1α and PGC1-β proteins serve as transcriptional coactivators for the nuclear receptor LXR (activated in the presence of oxysterol) that forms a heterodimer with RXR (activated in the presence of retinoic acid) to increase expression of the Srebp1 gene and the amounts of encoded precursor SREBP-1 protein. C: decreased Npc1 gene dosage and decreased amounts of encoded NPC1 protein has been reported to impair feedback inhibition of the SREBP pathway characterized by an increased amount of mature SREBP-1 protein that serves as a transcription factor. D: the increased amounts of PGC-1β protein (but not PGC-1α protein) have also been reported to serve as a transcriptional coactivator for the increased amounts of mature SREBP-1 protein to increase expression of target genes encoding proteins that regulate increased glycolysis and lipogenesis but also decreased expression of the Ppara gene and the amounts of encoded PPARα protein. E: the PGC-1α protein (but not PGC-1β protein) serves as a transcriptional coactivator for the decreased amounts of PPARα protein that forms a heterodimer with RXR and decreases expression of target genes. F: these PPARα target genes encode proteins that regulate triacylglycerol lipolysis and fatty acid β-oxidation. Therefore, the proposed Npc1 gene-diet interaction metabolic pathway promotes weight gain through increased glycolysis and lipogenesis in addition to decreased triacylglycerol lipolysis and fatty acid β-oxidation. PGC-1α, peroxisome proliferator-activated receptor gamma coactivator-1α; PGC-1β peroxisome-proliferator activated receptor gamma coactivator-1β; LXR, liver X receptor; RXR, retinoid X receptor; LXRE, liver X receptor response element; SREBP-1, sterol regulatory element-binding protein-1; SREBP, sterol regulatory element-binding protein response element; PPARα, peroxisome-proliferator activated receptor alpha; PPRE, peroxisome-proliferator activated receptor response element.
